Relations of Homo sapiens MIR4646 in Comparative Toxicogenomics Database, through Pathway Commons

MIR4646 is affected by sodium arsenite [PMID 29207610].